# AZD8186
Type: synthetic organic

Targets:
- phosphatidylinositol-4,5-bisphosphate 3-kinase catalytic subunit alpha [PIK3CA] (inhibitor, inhibition; pIC50 7.5; human; PMID 25398829)
- phosphatidylinositol-4,5-bisphosphate 3-kinase catalytic subunit beta [PIK3CB] (inhibitor, inhibition, selective; pIC50 8.4; human; PMID 25398829)
- phosphatidylinositol-4,5-bisphosphate 3-kinase catalytic subunit delta [PIK3CD] (inhibitor, inhibition; pIC50 7.9; human; PMID 25398829)
- phosphatidylinositol-4,5-bisphosphate 3-kinase catalytic subunit gamma [PIK3CG] (inhibitor, inhibition; pIC50 6.2; human; PMID 25398829)